Candidate Homo sapiens genes, from OCR of the figure and alias matching: DROSHA, DGCR8, LIN28B, LIN28A, TUT4

Caption: LIN28 Inhibits let-7 miRNA Biogenesis and Contributes to Cancer. In the nucleus, human LIN28B sequesters pri-let-7 and as a result, the Drosha-DGCR8 microprocessor fails to generate pre-let-7, thereby arresting let-7 biogenesis. LIN28A (CSD—cold-shock domain; ZKD—zinc knuckle domain) binds to pre-let-7 after its nuclear export. Given the cytoplasmic localization of LIN28B in some cell types, LIN28B inhibition of mature let-7 biogenesis can also occur in the cytoplasm. LIN28A/B recruits TUT4/Zcchc11, which oligouridylates pre-let-7 at its 3′ end. Oligouridylated pre-let-7 then undergoes exonuclease degradation by DIS3L2. LIN28A/B binding to pre-let-7 could interfere with Dicer cleavage, providing the mechanism for TUTase-independent repression. Without this inhibition, pre-let-7 undergoes processing by Dicer to yield mature let-7 miRNA, which constitutes part of RISC and inhibits multiple oncogenes through RNAi.
Paper: Regulating Protein–RNA Interactions: Advances in Targeting the LIN28/Let-7 Pathway. Greater Kayode Oyejobi, et al. Int J Mol Sci. 2024 Apr;25(7):3585. PMC11011352, F1
Pathway figure: Regulating Protein–RNA Interactions: Advances in Targeting the LIN28/Let-7 Pathway
